MNXR107262: L-arginine:4-aminobutanoate amidinotransferase

Reaction: 4-guanidinobutanoate (MNXM1312) + L-ornithine (MNXM741175) = 4-aminobutanoate (MNXM192) + L-arginine (MNXM739527)
Mass and charge balanced.
EC numbers: 2.1.4.1 (glycine amidinotransferase)

The same reaction in each source database:
- KEGG R01989 (L-arginine:4-aminobutanoate amidinotransferase): L-Arginine + 4-Aminobutanoate <=> L-Ornithine + 4-Guanidinobutanoate
- Rhea 75939: 4-aminobutanoate + L-arginine = 4-guanidinobutanoate + L-ornithine
- ModelSEED rxn01461 (L-Arginine:4-aminobutanoate amidinotransferase; R01989): L-Arginine + GABA = Ornithine + 4-Guanidinobutanoate
- VMH ARGAMDTR: 4-Aminobutanoate + L-arginine => 4-Guanidinobutanoate + Ornithine
